Organism: Comamonas testosteroni KF-1
Source: RegPrecise 3
Regulator type: Transcription factor
Size: 2 genes in 1 operons
Method: comparative genomics reconstruction; positions are relative to the first gene's start codon

Regulated operons:
- PF03594-PF01168. Site: AATTGGTCTG-(13)-AAGTGGCGGG-(6)-CAGTCCATTT at -109 (score 13.9). Genes: PF03594 (CtesDRAFT_4061): Putative pyridoxine transport protein; PF01168 (CtesDRAFT_4062): PLP-binding protein involved in PLP homeostasis.

Regulon: PdxR regulon
Biological process: Pyridoxine/pyridoxal homeostasis
Regulator family: GntR/MocR
Regulator locus tag: CtesDRAFT_4060
Regulog: PdxR - Comamonadaceae
